Caption: Loss-of-function mutation in the red-colored proteins and gain-of-function mutations in the green-colored proteins act as paqr-2 mutant suppressors. Note that there are likely two separate fluidity-promoting outputs of PAQR-2 signaling (dashed boxes): one output promotes desaturase transcription while the other output regulates incorporation of PUFAs into phospholipids. Previous studies showed that many paqr-2 suppressor mutations act by promoting desaturase upregulation, either via either SBP-1::MDT-15 or NHR-49::MDT-15 (; ; ; ). Loss-of-function alleles of fld-1 () and or acs-13 (present work) have so far been identified as paqr-2 mutant suppressors that act as regulators of PUFA levels in phospholipids.
Paper: Evolutionarily conserved long-chain Acyl-CoA synthetases regulate membrane composition and fluidity. Mario Ruiz, et al. eLife. 2019;8:e47733. PMC6901333, SF9_1
Pathway figure: Revised model of the likely epigenetic interactions in the paqr-2 pathway based on previously published work and the present study
